Tamsulosin
Homo sapiens, Comparative Toxicogenomics Database, MeSH D000077409

Tamsulosin results in decreased activity of protein:
- ABCB4 (PMID 28437613)

Tamsulosin binds to protein:
- ADRA1A (PMID 21544540)

Effects on cell and tissue processes:
- Tamsulosin results in decreased regulation of blood pressure, in Cardiovascular System (PMID 15901043)
- Tamsulosin results in increased regulation of heart rate, in Heart (PMID 15901043)
- Tamsulosin results in decreased vasoconstriction, in Blood Vessels (PMID 15901043)
